Asn(-b1)GlcNAc(4-b1)GlcNAc(4-b1)Man[(6-a1)Man[(6-a1)Man](3-a1)Man](3-a1)Man (cpd30171) in ModelSEED biochemistry

Formed in:
- 4 H2O + Asn(-b1)GlcNAc(4-b1)GlcNAc(4-b1)Man[(6-a1)Man[(6-a1)Man(2-a1)Man](3-a1)Man(2-a1)Man](3-a1)Man(2-a1)Man(2-a1)Man <=> 4 D-Mannose + Asn(-b1)GlcNAc(4-b1)GlcNAc(4-b1)Man[(6-a1)Man[(6-a1)Man](3-a1)Man](3-a1)Man (rxn35307)
Consumed in:
- 2 H2O + Asn(-b1)GlcNAc(4-b1)GlcNAc(4-b1)Man[(6-a1)Man[(6-a1)Man](3-a1)Man](3-a1)Man <=> 2 D-Mannose + Asn(-b1)GlcNAc(4-b1)GlcNAc(4-b1)Man[(6-a1)Man](3-a1)Man (rxn35308)